alpha-L-Fuc-(1->2)-beta-D-Gal-(1->3)-alpha-D-GlcNAc-PP-undecaprenol (cpd47350) in ModelSEED biochemistry

formula C75H123NO21P2, charge -2, mass 1436.738; SMILES CC(=O)N[C@H]1[C@@H](OP(=O)([O-])OP(=O)([O-])OC/C=C(/C)CC/C=C(/C)CC/C=C(/C)CC/C=C(/C)CC/C=C(/C)CC/C=C(/C)CC/C=C(/C)CC/C=C(/C)CC/C=C(\C)CC/C=C(\C)CCC=C(C)C)O[C@H](CO)[C@@H](O)[C@@H]1O[C@@H]1O[C@H](CO)[C@H](O)[C@H](O)[C@H]1O[C@@H]1O[C@@H](C)[C@@H](O)[C@@H](O)[C@@H]1O; InChIKey KAKMHWLVLQFLOT-VMYZMACXSA-L

Synonyms: alpha-Lfucopyranosyl-(1->2)-beta-D-galactopyranosyl-(1->3)-N-acetyl-alpha-D-glucosaminyl-diphospho-ditrans,octacis-undecaprenol

MetaCyc CPD-23802

Formed in:
- GDP-beta-L-fucose + beta-D-Gal-(1->3)-alpha-D-GlcNAc-diphospho-ditrans,octacis-undecaprenol <=> GDP + H+ + alpha-L-Fuc-(1->2)-beta-D-Gal-(1->3)-alpha-D-GlcNAc-PP-undecaprenol (rxn58257)
Consumed in:
- an NDP-D-ribose + alpha-L-Fuc-(1->2)-beta-D-Gal-(1->3)-alpha-D-GlcNAc-PP-undecaprenol <=> Nucleoside-Diphosphates + beta-D-Ribf-(1->4)-[alpha-L-Fuc-(1->2)]-beta-D-Gal-(1->3)-alpha-D-GlcNAc-PP-undecaprenol (rxn59644)